Relations of Homo sapiens MIR518F in Comparative Toxicogenomics Database, through Pathway Commons

MIR518F is affected by 17beta-estradiol [PMID 22113133]; Carbon [PMID 26068961]; Resveratrol [PMID 25605016]; ethanol [PMID 21878650].